Organism: Homo sapiens

Regulation collected from pathway and interaction resources:
E2F4 (Transcription factor E2F4) regulates transcription of [this gene product] [HTRIdb; PMID 17531812]

Intercellular roles and location: transmembrane, transmembrane predicted

Target: SPATA31E1
Identifier: Q6ZUB1
Protein name: Spermatogenesis-associated protein 31E1